Mechanisms of PI3K/Akt/mTOR pathway and MAPK pathway, and inhibitors in ovarian cancer clinical development
Cellular Mechanism of Gene Mutations and Potential Therapeutic Targets in Ovarian Cancer. Tao Guo, et al. Cancer Manag Res. 2021;13:3081-3100. PMC8041604, F4

The mechanisms of PI3K/Akt/mTOR pathway and MAPK pathway, and inhibitors in ovarian cancer clinical development. Illustration the therapy strategy via inhibiting the PI3K/Akt/mTOR pathway (green) and MAPK pathway (amaranth) in ovarian cancer patients with PIK3CA and KRAS gene mutation. The orange represents a different inhibitory effect of repressing tumor growth by targeting different sites on the PI3K/Akt/mTOR pathway. For patients with PIK3CA gene mutation, clinical treatment drugs are mainly divided into PI3K inhibitor, AKT inhibitor, and mTOR inhibitor. The blue represents a different inhibitor target MAPK pathway in ovarian cancer patients with KRAS gene mutation. The therapy strategy includes restricting KRAS bound to GTP and targeting its downstream signaling pathway.

Automatic matches of the figure's words to Homo sapiens gene names (unchecked): OTP, PTEN, RALGDS, RIN1, TIAM1, MTOR, MDM2, BAD, CDC42, RAC1, PDCD4
Automatic matches of the figure's words to Mus musculus gene names (unchecked): ras, Otp, Pten, Ralgds, Rin1, Tiam1, Mtor, Mdm2, Bad, Cdc42, Rac1, gs, Gs, Pdcd4
